MIBiG BGC0002043: cittilin A, cittilin B

Organism: Myxococcus xanthus DK 1622 (NCBI taxon 246197)
Biosynthetic class: ribosomal, RiPP
Locus: MN731368.1, positions 11281-13433. Evidence linking the locus to the compound: Heterologous expression; Knock-out studies; Enzymatic assays
Annotation: completeness complete, quality questionable.

Compounds
- cittilin A: SMILES CC[C@H](C)[C@@H]1NC(=O)[C@@H](N)CC2=CC(=C(OC)C=C2)C2=C(O)C3=CC(=C2)C[C@H](NC1=O)C(=O)N[C@H](C(=O)O)CC1=CC=C(C=C1)O3; database ids npatlas:NPA032064
- cittilin B: SMILES CC[C@H](C)[C@@H]1NC(=O)[C@@H](N)CC2=CC(=C(O)C=C2)C2=C(O)C3=CC(=C2)C[C@H](NC1=O)C(=O)N[C@H](C(=O)O)CC1=CC=C(C=C1)O3; database ids npatlas:NPA032063

Genes, in cluster order
- QLH55578.1 (27 aa, + strand): cittilin precursor peptide
- QLH55579.1 (450 aa, + strand): cytochrome P450 family protein. predicted role: biosynthetic, additional; domains p450
- QLH55580.1 (204 aa, + strand): methyltransferase. predicted role: biosynthetic, additional

References: PMID 32639716, doi:10.1021/acschembio.0c00430